a 1,2-epoxyanthraniloyl-[AntG acyl-carrier protein] (cpd48733) in ModelSEED biochemistry

formula C21H32N4O10PR2S, charge 1; SMILES *[NH2+][C@@H](COP(=O)([O-])OCC(C)(C)[C@@H](O)C(=O)NCCC(=O)NCCSC(=O)C12OC1=CC=CC2[NH3+])C(*)=O

MetaCyc Epoxyanthraniloyl-AntG

Formed in:
- NADPH + O2 + 2 H+ + an anthraniloyl-[AntG acyl-carrier protein] <=> H2O + NADP + a 1,2-epoxyanthraniloyl-[AntG acyl-carrier protein] (rxn57572)
Consumed in:
- a 1,2-epoxyanthraniloyl-[AntG acyl-carrier protein] <=> H+ + 3-aminosalicyl-[AntG acyl-carrier protein] (rxn58359)